RHO: pathway-derived functional interactions
Reactome functional interaction network. Organism: Homo sapiens.

- RHO acts on [catalysis, same complex, shared input] GNAT2, GNG2.
- RHO acts on and is acted on by [catalysis, shared input] OPN1LW, OPN1SW.
- RHO inhibits (-) and is acted on by [catalysis, inhibition] GRK4, GRK7, PPEF1.
- RHO is acted on by [activation, catalysis] GRK1.
- RHO is functionally linked, without direction, to [catalysis, inhibition, same complex, shared input] GNAT1, GNB1, GNGT1.
- RHO is functionally linked, without direction, to [same complex, same reaction, shared input] SAG.
- RHO is functionally linked, without direction, to [same complex, shared input] ARF4, ASAP1, EXOC1, EXOC2, EXOC3, EXOC4, EXOC5, EXOC6, EXOC7, EXOC8, GNG10, GNG12, GNG13, GNG3, GNG4, GNG5, GNG7, GNG8, GNGT2, RAB11A, RAB11FIP3, RAB3IP, RAB8A.
- RHO is functionally linked, without direction, to [same reaction] OPN1MW3, RCVRN.